Drug: Piracetam (JAN/USAN/INN)
KEGG drug D01914
Also called: Myocalm (TN)

## Properties
  Formula: C6H10N2O2
  Exact mass: 142.0742
  Mol weight: 142.16

## Efficacy
  Anticonvulsant, Nootropic

## Targets
  SV2A

## Pathways of the targets
  ECM-receptor interaction (hsa04512)

## Class
  Neuropsychiatric agent
  DG01969  Racetam derivative, nootropic

## Classification
  Anatomical Therapeutic Chemical (ATC) classification > N NERVOUS SYSTEM > N06 PSYCHOANALEPTICS > N06B PSYCHOSTIMULANTS, AGENTS USED FOR ADHD AND NOOTROPICS > N06BX Other psychostimulants and nootropics > N06BX03 Piracetam
  Therapeutic category of drugs in Japan > 1  Agents affecting nervous system and sensory organs > 11  Agents affecting central nervous system > 119  Miscellaneous > 1190  Miscellaneous
  Drug groups > Neuropsychiatric agent > DG01969  Racetam derivative, nootropic
  Target-based classification of drugs > Transporters > Major facilitator superfamily > VNT family > SV2A

## Comment
  Cognition adjuvant
  GABA derivative
  Therapeutic category: 1190
  ATC code: N06BX03
  Product: D01914<JP>

## Cross-references
  CAS: 7491-74-9
  PubChem: 7848976
  ChEBI: 32010
  PDB-CCD: PZI[PDBj]
  LigandBox: D01914
  J-GLOBAL: J8.946J
